Natural Products for Liver Cancer Treatment: From Traditional Medicine to Modern Drug Discovery
Natural Products for Liver Cancer Treatment: From Traditional Medicine to Modern Drug Discovery. Da Bin Kim, et al. Nutrients. 2022 Oct;14(20):4252. PMC9610711, F1

Schematic diagram of apoptosis pathway. The extrinsic pathway starts with covalent bonds of death receptors and ligands, which activate caspase-8 and caspase-3 sequentially to lead to apoptosis. The intrinsic pathway passes through p53 and mitochondria to the apoptosome, which is a combination of APAF 1 and caspase-9 and leads to the cell death. This process is upregulated by the pro-apoptotic proteins such as Bax, Bak, Bid and downregulated by anti-apoptotic proteins such as Bcl-2, Bcl-xL. Caspase-9 was regulated by shikonin, and caspase-3 was controlled by shikonin, phyllanthin, arabinoxylan, Galla Rhois, atractylon, and psoralidin. Bax was upregulated by phyllanthin, atractylon, and psoralidin, and p53 was controlled by phyllanthin and arabinoxylan. Moreover, Bcl-2 was downregulated by bear bile powder, dieckol, phyllanthin, arabinoxylan, Galla Rhois, atractylon, psoralidin, ursolic acid, and coenzyme Q10. The mechanisms of natural products affecting the apoptosis pathway were indicated. The upregulations of the molecules were marked with a green arrow and the downregulations with a red arrow.
